Organism: Homo sapiens
Source: HTRIdb
Content: experimentally verified transcription factor binding to human genes, grouped by technique and paper

Chromatin Immunoprecipitation, PMID 17510411 (1):
DNAJB4

Chromatin Immunoprecipitation, PMID 19340300 (1):
CDKN2A

Chromatin Immunoprecipitation, PMID 19944019 (1):
- MMP2 (matrix metallopeptidase 2)

Electrophoretic Mobility Shift Assay, PMID 10406964 (1):
- CLU (clusterin)

Electrophoretic Mobility Shift Assay, PMID 9620167 (1):
MT-CO2

Transcription factor: JUNB (JunB proto-oncogene, AP-1 transcription factor subunit)
